Compound: Propyzamide
KEGG compound C14333
Also called: Pronamide; 3,5-Dichloro-N-(1,1-dimethyl-2-propynyl)benzamide

## Properties
Formula: C12H11Cl2NO
Exact mass: 255.0218
Mol weight: 256.12

## Classification
Pesticides > Pesticides > Herbicides > Amide herbicides

## Cross-references
CAS: 23950-58-5
PubChem: 17395333
ChEBI: 34935
NIKKAJI: J1.873B
